Relations between molecules in a Homo sapiens pathway from PathBank.
These relations were computed from reaction records, so a cited paper may support only one of the underlying steps.

- 1-acyl-sn-glycerol 3-phosphate affects LPAR6.
- Each of ADCY1, ADCY10 changes the state of PRKAR1A, PRKAR1B, PRKAR2A, PRKAR2B [PMID 1677768, 2001286, 2114169, 3104109, 6328915, 7589461 and 23 more].
- ATP is consumed under control of ADCY1, ADCY10 [PMID 7814360, 12834807, 14734786].
- ATP is used to produce 3',5'-cyclic AMP [PMID 6285339, 7814360, 12724328, 12834807, 14734786, 15521361].
- Each of ADCY1, ADCY10 controls production of 3',5'-cyclic AMP [PMID 7814360, 12834807, 14734786].
- Found in complexes with one another: GNB1, GNG2, LPAR6 [PMID 7972043, 9238069, 10518015, 15782186, 16099817, 16221676 and 2 more].

Genes (9): ADCY1, ADCY10, GNB1, GNG2, LPAR6, PRKAR1A, PRKAR1B, PRKAR2A, PRKAR2B
Small molecules (3): 1-acyl-sn-glycerol 3-phosphate; 3',5'-cyclic AMP; ATP

Pathway: Lysophosphatidic Acid LPA6 Signalling